Pathway figure: Ras signaling in early B cell development
Paper: A Flt3 and Ras-dependent Pathway Primes B Cell Development by Inducing A State of IL7-responsiveness. Lin-Xi Li, et al. J Immunol. ;184(4):1728. PMC2818872, Fig. 8
Text mining of the figure suggests these Homo sapiens genes: SOCS2, SOCS3, CXCR4

Caption: Model of Ras signaling in early B cell development. See text for details.
